Pathway: L-isoleucine biosynthesis
Organism: Pectobacterium carotovorum subsp. carotovorum (strain PC1)

Class: Amino-acid biosynthesis

Sub-pathway: L-isoleucine from 2-oxobutanoate
Step 2 of 4: Ketol-acid reductoisomerase (NADP(+)), gene ilvC (PC1_4021), UniProt C6DHG3, EC 1.1.1.86
  (2R)-2,3-dihydroxy-3-methylbutanoate + NADP(+) = (2S)-2-acetolactate + NADPH + H(+) [RHEA:22068]
  (2R,3R)-2,3-dihydroxy-3-methylpentanoate + NADP(+) = (S)-2-ethyl-2-hydroxy-3-oxobutanoate + NADPH + H(+) [RHEA:13493]
  Cofactors: Mg(2+)
  Function: Involved in the biosynthesis of branched-chain amino acids (BCAA). Catalyzes an alkyl-migration followed by a ketol-acid reduction of (S)-2-acetolactate (S2AL) to yield (R)-2,3-dihydroxy-isovalerate. In the isomerase reaction, S2AL is rearranged via a Mg-dependent methyl migration to produce 3-hydroxy-3-methyl-2-ketobutyrate (HMKB). In the reductase reaction, this 2-ketoacid undergoes a metal-dependent reduction by NADPH to yield (R)-2,3-dihydroxy-isovalerate.
  Evidence for the pathway: by sequence model
Step 3 of 4: Dihydroxy-acid dehydratase, gene ilvD (PC1_4029), UniProt C6DHH1, EC 4.2.1.9
  (2R)-2,3-dihydroxy-3-methylbutanoate => 3-methyl-2-oxobutanoate + H2O [RHEA:24809]
  (2R,3R)-2,3-dihydroxy-3-methylpentanoate => (S)-3-methyl-2-oxopentanoate + H2O [RHEA:27694]
  Cofactors: [2Fe-2S] cluster, Mg(2+)
  Function: Functions in the biosynthesis of branched-chain amino acids. Catalyzes the dehydration of (2R,3R)-2,3-dihydroxy-3-methylpentanoate (2,3-dihydroxy-3-methylvalerate) into 2-oxo-3-methylpentanoate (2-oxo-3-methylvalerate) and of (2R)-2,3-dihydroxy-3-methylbutanoate (2,3-dihydroxyisovalerate) into 2-oxo-3-methylbutanoate (2-oxoisovalerate), the penultimate precursor to L-isoleucine and L-valine, respectively.
  Evidence for the pathway: by sequence model
